Regulator: SMARCA2 (SWI/SNF related BAF chromatin remodeling complex subunit ATPase 2)
Species: Homo sapiens
Database: CollecTRI2
Regulator class: transcription cofactor
Content: signed links from curated resources and from text mining of abstracts (ExTRI2); counts in brackets are statements of an increase or a decrease

Activated targets (40):
- CALM2 (calmodulin 2): ExTRI2 (6 up, 0 down); PMID 24042015, 23963727
- TERF1 (telomeric repeat binding factor 1): ExTRI2 (2 up, 0 down); PMID 32502208
- CXCL13 (C-X-C motif chemokine ligand 13): ExTRI2; PMID 20460684
- CD44 (CD44 molecule (IN blood group)): ExTRI2 (6 up, 0 down); PMID 16341228, 11719516, 11850839, 15867346, 18094716, 12493776
- EDN1 (endothelin 1): ExTRI2; PMID 23625963, 25712920
- PHB1 (prohibitin 1): ExTRI2; PMID 12065415
- CYP1A1 (cytochrome P450 family 1 subfamily A member 1): ExTRI2 (2 up, 0 down); PMID 18842620
- MITF (melanocyte inducing transcription factor): ExTRI2 (4 up, 0 down); PMID 20083088, 33984527
- EPAS1 (endothelial PAS domain protein 1): ExTRI2; PMID 23897427
- CAMP (cathelicidin antimicrobial peptide): ExTRI2; PMID 25078430
- MTOR (mechanistic target of rapamycin kinase): ExTRI2 (5 up, 0 down); PMID 36587526
- BRCA1 (BRCA1 DNA repair associated): ExTRI2; PMID 30414852
- XRCC1 (X-ray repair cross complementing 1): ExTRI2; PMID 30414852
- MPZ (myelin protein zero): ExTRI2; PMID 23874858
- TP53 (tumor protein p53): ExTRI2; PMID 17938176, 28105458
- ITPR3 (inositol 1,4,5-trisphosphate receptor type 3): ExTRI2; PMID 34518526
- GALNS (galactosamine (N-acetyl)-6-sulfatase): ExTRI2; PMID 21079652
- CIITA (class II major histocompatibility complex transactivator): ExTRI2; PMID 11953317
- HIF1A (hypoxia inducible factor 1 subunit alpha): ExTRI2; PMID 23897427
- VEGFA (vascular endothelial growth factor A): ExTRI2; PMID 15347669
- POU4F2 (POU class 4 homeobox 2): ExTRI2; PMID 17855369
- PPARG (peroxisome proliferator activated receptor gamma): ExTRI2; PMID 15143161
- AR (androgen receptor): ExTRI2; PMID 12775722
- MIR222 (microRNA 222): ExTRI2; PMID 34240140
- ALB (albumin): ExTRI2; PMID 16452305
- TERF2 (telomeric repeat binding factor 2): ExTRI2 (2 up, 0 down); PMID 32502208
- CDH1 (cadherin 1): ExTRI2; PMID 16341228, 15867346
- MBP (myelin basic protein): ExTRI2; PMID 23874858
- VIM (vimentin): ExTRI2; PMID 12493776
- KLK3 (kallikrein related peptidase 3): ExTRI2 (2 up, 0 down); PMID 12775722
- NEUROG1 (neurogenin 1): ExTRI2; PMID 19308998
- CTSB (cathepsin B): ExTRI2; PMID 29087303
- ABCA1 (ATP binding cassette subfamily A member 1): ExTRI2, GOA; PMID 15774904
- IL1A (interleukin 1 alpha): ExTRI2; PMID 3494429
- CYP1B1 (cytochrome P450 family 1 subfamily B member 1): ExTRI2; PMID 18842620
- MX1 (MX dynamin like GTPase 1): ExTRI2; PMID 29391557
- HSPA4 (heat shock protein family A (Hsp70) member 4): ExTRI2; PMID 10733587
- SCN5A (sodium voltage-gated channel alpha subunit 5): ExTRI2; PMID 28232072
- MDM2 (MDM2 proto-oncogene): ExTRI2 (2 up, 0 down); PMID 17938176
- MET (MET proto-oncogene, receptor tyrosine kinase): ExTRI2; PMID 12493776

Repressed targets (31):
- BGLAP (bone gamma-carboxyglutamate protein): ExTRI2; PMID 19144648
- CCNA2 (cyclin A2): ExTRI2 (1 up, 3 down); PMID 16707429, 15225547, 11850839
- CCND1 (cyclin D1): ExTRI2; PMID 16341228, 30718506, 26136374
- CCND3 (cyclin D3): ExTRI2; PMID 11522799
- CD86 (CD86 molecule): ExTRI2; PMID 29313809
- CDKN1A (cyclin dependent kinase inhibitor 1A): ExTRI2 (3 up, 2 down); PMID 17938176, 11522799, 23872584
- CXCR1 (C-X-C motif chemokine receptor 1): ExTRI2; PMID 29313809
- CYP7A1 (cytochrome P450 family 7 subfamily A member 1): ExTRI2 (0 up, 4 down); PMID 19805516, 15314177
- E2F1 (E2F transcription factor 1): ExTRI2 (0 up, 4 down); PMID 9326598, 19486893, 19074882, 15075294
- EGR1 (early growth response 1): ExTRI2; PMID 21189327
- EPO (erythropoietin): ExTRI2 (4 up, 1 down); PMID 15347669, 20368990
- ESR1 (estrogen receptor 1): ExTRI2 (1 up, 1 down); PMID 12775722, 15141164
- GCLM (glutamate-cysteine ligase modifier subunit): ExTRI2; PMID 32855269
- GSTM4 (glutathione S-transferase mu 4): ExTRI2; PMID 32855269
- GTF2H1 (general transcription factor IIH subunit 1): ExTRI2 (1 up, 1 down); PMID 30287812
- HDAC9 (histone deacetylase 9): ExTRI2; PMID 24913006
- HMOX1 (heme oxygenase 1): ExTRI2 (0 up, 2 down); PMID 32855269
- HSP90AA1 (heat shock protein 90 alpha family class A member 1): ExTRI2; PMID 21079652
- IL17RE (interleukin 17 receptor E): ExTRI2; PMID 29313809
- MYC (MYC proto-oncogene, bHLH transcription factor): ExTRI2 (0 up, 2 down); PMID 28232072
- NFKB2 (nuclear factor kappa B subunit 2): ExTRI2; PMID 29313809
- NQO1 (NAD(P)H quinone dehydrogenase 1): ExTRI2; PMID 32855269
- NR0B2 (nuclear receptor subfamily 0 group B member 2): ExTRI2 (0 up, 2 down); PMID 19805516
- PARP1 (poly(ADP-ribose) polymerase 1): ExTRI2 (1 up, 4 down); PMID 28842672, 29622785, 30414852
- POU3F1 (POU class 3 homeobox 1): ExTRI2; PMID 35082446
- RIC8B (RIC8 guanine nucleotide exchange factor B): ExTRI2; PMID 21606199
- SLC6A2 (solute carrier family 6 member 2): ExTRI2; PMID 20107077
- STMN2 (stathmin 2): ExTRI2; PMID 16247481
- SYP (synaptophysin): ExTRI2 (0 up, 2 down); PMID 16247481
- SYT1 (synaptotagmin 1): ExTRI2 (0 up, 3 down); PMID 15147271
- TERT (telomerase reverse transcriptase): ExTRI2 (1 up, 1 down); PMID 18042045

Targets with no sign in the literature, given a positive sign by the database's default rules (35):
- ARID1A (AT-rich interaction domain 1A): ExTRI2; PMID 34205270
- ARID1B (AT-rich interaction domain 1B): ExTRI2; PMID 34205270
- ARID2 (AT-rich interaction domain 2): ExTRI2; PMID 34205270
- BCL2L11 (BCL2 like 11): ExTRI2; PMID 16341228
- CCHCR1 (coiled-coil alpha-helical rod protein 1): ExTRI2; PMID 19371634
- CD274 (CD274 molecule): ExTRI2; PMID 34439305
- CXCL11 (C-X-C motif chemokine ligand 11): ExTRI2; PMID 18754808
- CYP3A4 (cytochrome P450 family 3 subfamily A member 4): ExTRI2; PMID 15731117
- DPF2 (double PHD fingers 2): ExTRI2; PMID 34205270
- EIF1 (eukaryotic translation initiation factor 1): ExTRI2; PMID 18845624
- FMR1 (fragile X messenger ribonucleoprotein 1): ExTRI2; PMID 15696166
- FOSL2 (FOS like 2, AP-1 transcription factor subunit): ExTRI2; PMID 31375262
- HHIP (hedgehog interacting protein): ExTRI2; PMID 32376693
- IFITM2 (interferon induced transmembrane protein 2): ExTRI2; PMID 29391557
- IFNG (interferon gamma): ExTRI2; PMID 25253772
- IGFBP3 (insulin like growth factor binding protein 3): ExTRI2; PMID 29391557
- KRT80 (keratin 80): ExTRI2; PMID 38180485
- MCL1 (MCL1 apoptosis regulator, BCL2 family member): ExTRI2; PMID 30527810
- NANOG (Nanog homeobox): ExTRI2; PMID 18845624, 24489122
- POU5F1 (POU class 5 homeobox 1): ExTRI2; PMID 24489122
- PRKG1 (protein kinase cGMP-dependent 1): ExTRI2; PMID 20212138
- PTP4A3 (protein tyrosine phosphatase 4A3): ExTRI2; PMID 33602783
- SMARCA1 (SNF2 related chromatin remodeling ATPase 1): ExTRI2; PMID 18845624
- SMARCA4 (SWI/SNF related BAF chromatin remodeling complex subunit ATPase 4): ExTRI2; PMID 34205270, 25355421
- SMARCB1 (SWI/SNF related BAF chromatin remodeling complex subunit B1): ExTRI2; PMID 34205270
- SMARCC2 (SWI/SNF related BAF chromatin remodeling complex subunit C2): ExTRI2; PMID 34205270
- SMARCE1 (SWI/SNF related BAF chromatin remodeling complex subunit E1): ExTRI2; PMID 34205270
- SOX11 (SRY-box transcription factor 11): ExTRI2; PMID 34205270
- SOX2 (SRY-box transcription factor 2): ExTRI2; PMID 18845624
- SOX4 (SRY-box transcription factor 4): ExTRI2; PMID 34205270
- ST7 (suppression of tumorigenicity 7): ExTRI2; PMID 15485929
- TAT (tyrosine aminotransferase): ExTRI2; PMID 16272140
- TBX21 (T-box transcription factor 21): ExTRI2; PMID 25253772
- TDO2 (tryptophan 2,3-dioxygenase): ExTRI2; PMID 16272140
- ZNF185 (zinc finger protein 185 with LIM domain): ExTRI2; PMID 15731117
